# SERTA domain-containing protein 1 (gene SERTAD1, UniProt Q9UHV2, HMDBP12773); also called CDK4-binding protein p34SEI1, Transcriptional regulator interacting with the PHD-bromodomain 1, SEI-1, p34(SEI-1), TRIP-Br1

Organism: Homo sapiens
Specific function: Acts at E2F-responsive promoters as coregulator to integrate signals provided by PHD- and/or bromodomain-containing transcription factors. Stimulates E2F1/TFDP1 transcriptional activity. Renders the activity of cyclin D1/CDK4 resistant to the inhibitory effects of CDKN2A/p16INK4A.
Domains: SERTA (PF06031)

## Associated metabolites
Cyclin D1

## Gene Ontology
Biological process: regulation of cyclin-dependent protein kinase activity; positive regulation of transcription from RNA polymerase II promoter; chromatin-mediated maintenance of transcription; positive regulation of cell proliferation
Cellular component: cytoplasm; nucleus

## References
PMID 15489334, PMID 10580009, PMID 11331592, PMID 18316374